pathway: Various types of N-glycan biosynthesis

ModelSEED model template for microbial. Each reaction is followed by the functional roles that bring it into a model.

UDP-xylose + (GlcNAc)4(Man)3(Asn)1 <=> UDP + (GlcNAc)4(Man)3(Xyl)1(Asn)1 (rxn31714; gapfilling)